References for The Crystal Protein (Cry) Family (TC 1.C.78)
===========================================================

Brown K.L. and H.R. Whiteley. (1992). Molecular Characterization of Two Novel Crystal Protein Genes from Bacillus thuringiensis subsp. thompsoni. J. Bacteriol. 174: 549-557.
Moar, W.J., A.J. Evans, C.R. Kessenich, J.A. Baum, D.J. Bowen, T.C. Edrington, J.A. Haas, J.K. Kouadio, J.K. Roberts, A. Silvanovich, Y. Yin, B.E. Weiner, K.C. Glenn, and M.L. Odegaard. (2016). The sequence, structural, and functional diversity within a protein family and implications for specificity and safety: The case for ETX_MTX2 insecticidal proteins. J Invertebr Pathol. [Epub: Ahead of Print]
Okumura S., H. Saitoh, N. Wasano, H. Katayama, K. Higuchi, E. Mizuki, K. Inouye. (2006). Efficient solubilization, activation, and purification of recombinant Cry45Aa of Bacillus thuringiensis expressed as inclusion bodies in Escherichia coli. Protein Expr. Purif. 47: 144-51.
Xu, C., U. Chinte, L. Chen, Q. Yao, Y. Meng, D. Zhou, L.J. Bi, J. Rose, M.J. Adang, B.C. Wang, Z. Yu, and M. Sun. (2015). Crystal structure of Cry51Aa1: A potential novel insecticidal aerolysin-type β-pore-forming toxin from Bacillus thuringiensis. Biochem. Biophys. Res. Commun. 462: 184-189.